Curated chemical-gene interactions, Comparative Toxicogenomics Database
Organism: Rattus norvegicus

Effects on cell and tissue processes:
- the compound affects the reaction [Serotonin results in increased excitatory postsynaptic potential], in Prefrontal Cortex, Pyramidal Cells (PMID 10078993)

Compound: 6-chloro-5-methyl-1-((2-(2-methylpyrid-3-yloxy)pyrid-5-yl)carbamoyl)indoline (MeSH C107820)
